Coenzyme A biosynthesis in Salmonella choleraesuis (strain SC-B67)

Class: Cofactor biosynthesis

Sub-pathway: CoA from (R)-pantothenate
Step 1 of 5: Pantothenate kinase, gene coaA (SCH_4027), UniProt Q57H79, EC 2.7.1.33
  (R)-pantothenate + ATP = (R)-4'-phosphopantothenate + ADP + H(+) [RHEA:16373]
  Location: Cytoplasm
  Evidence for the pathway: by sequence model
Step 4 of 5: Phosphopantetheine adenylyltransferase, gene coaD (SCH_3648), UniProt Q57IA8, EC 2.7.7.3
  (R)-4'-phosphopantetheine + ATP + H(+) = 3'-dephospho-CoA + diphosphate [RHEA:19801]
  Cofactors: Mg(2+)
  Location: Cytoplasm
  Function: Reversibly transfers an adenylyl group from ATP to 4'-phosphopantetheine, yielding dephospho-CoA (dPCoA) and pyrophosphate.
  Evidence for the pathway: by sequence model
Step 5 of 5: Dephospho-CoA kinase, gene coaE (SCH_0139), UniProt Q57TB6, EC 2.7.1.24
  3'-dephospho-CoA + ATP = ADP + CoA + H(+) [RHEA:18245]
  Location: Cytoplasm
  Evidence for the pathway: by sequence model
